Participants:
- 2 x hydrogencarbonate (outside): CHEBI:17544; formula CHO3, charge -1; SMILES O=C([O-])O
- sulfate (inside): CHEBI:16189; formula O4S, charge -2; SMILES O=S(=O)([O-])[O-]
- 2 x hydrogencarbonate (inside): CHEBI:17544; formula CHO3, charge -1; SMILES O=C([O-])O
- sulfate (outside): CHEBI:16189; formula O4S, charge -2; SMILES O=S(=O)([O-])[O-]
Reaction SMILES (left to right): O=C([O-])O.O=C([O-])O.O=S(=O)([O-])[O-]>>O=C([O-])O.O=C([O-])O.O=S(=O)([O-])[O-]
Status: approved, transport across a membrane, chemically balanced.

Enzymes curated in Swiss-Prot (4 proteins, 3 organisms):
- Homo sapiens (Human): SLC26A6, Solute carrier family 26 member 6 (Q9BXS9; experimental; PMID:12444019); SLC26A1, Sulfate anion transporter 1 (Q9H2B4; experimental; PMID:27125215)
- Mus musculus (Mouse): Slc26a1, Sulfate anion transporter 1 (P58735; experimental; PMID:12590734, PMID:27210743)
- Rattus norvegicus (Rat): Slc26a1, Sulfate anion transporter 1 (P45380; experimental; PMID:16357056, PMID:19369292, PMID:3661708, PMID:8300633)

Literature: PMID:3384817, PMID:19369292

These participants make up RHEA:72387: 2 hydrogencarbonate(out) + sulfate(in) = 2 hydrogencarbonate(in) + sulfate(out)
